[sulfur-carrier protein]-S-sulfanyl-L-cysteine (cpd42075) in ModelSEED biochemistry

Formed in:
- L-Cysteine + [sulfur-carrier protein]-L-cysteine <=> L-Alanine + [sulfur-carrier protein]-S-sulfanyl-L-cysteine (rxn49141)
Consumed in:
- [sulfur-carrier protein]-S-sulfanyl-L-cysteine + [sulfur carrier]-H <=> [sulfur-carrier protein]-L-cysteine + [sulfur carrier]-SH (rxn51818)